MNXR186134: type II protein arginine methyltransferase

Reaction: 2 S-adenosyl-L-homocysteine (MNXM1102167) + 4 H(+) (MNXM1) + N(omega),N'(omega)-dimethyl-L-argininyl residue (MNXM63044) = 2 S-adenosyl-L-methionine (MNXM1363767) + Protein-L-Arginines (MNXM680854)
Mass and charge balanced.
EC numbers: 2.1.1.320 (type II protein arginine methyltransferase)

The same reaction in each source database:
- ModelSEED rxn45142: 2 S-Adenosyl-L-methionine + Protein-L-Arginines = 2 S-Adenosyl-homocysteine + 2 H+ + Protein-N-Nprime-omega-dimethyl-arginine
